Olfr630 (MGI:MGI:3030464)
Organism: Mus musculus
Type: Gene Ontology causal activity model

Annotated activities:
- Or51l4 acts causally upstream of or within sensory perception of smell [sequence alignment: PMID 14611657]
- Or51l4 acts causally upstream of or within G protein-coupled receptor signaling pathway [sequence alignment: PMID 14611657]
- Or51l4 has olfactory receptor activity [sequence alignment: PMID 14611657]
Other statements:
- Or51l4 (located in membrane) [sequence alignment: PMID 14611657]